Regulon: BL0185 regulon
Species: Bifidobacterium angulatum DSM 20098
Database: RegPrecise 3
Biological process: Carbohydrate metabolism
Regulator family: LacI
Regulator locus tag: BIFANG_01257
Regulog: BL0185 - Bifidobacteriaceae
Regulator type: Transcription factor
Size: 6 genes in 3 operons
Method: comparative genomics reconstruction; positions are relative to the first gene's start codon

Regulated operons:
- BIFANG_01259-BIFANG_01260-BIFANG_01261. Sites: CTTGTACAACGATAGAAAAA at -146 (score 5.7); AAATTACAACGTTATAAAAG at -114 (score 5.1). Genes: BIFANG_01259: ABC transporter, substrate-binding protein; BIFANG_01260: ABC-type sugar transporter, permease component; BIFANG_01261: ABC-type sugar transporter, permease component.
- abfA2. Sites: TTGTTACAACGTTGTAAGAA at -72 (score 5.6); TATATTCAACGTTGTAAATA at -49 (score 4.7). Genes: abfA2 (BIFANG_01258): Alpha-L-arabinofuranosidase.
- BIFANG_01256-BL0185. Sites: GCTGTACAACGATGTAAAAA at -69 (score 6); ATAATACATCGATGTAAATC at -43 (score 5). Genes: BIFANG_01256: Glycoside hydrolase, family 43; BL0185 (BIFANG_01257): Transcriptional regulator of carbohydrate utilization, LacI family.
